# NADH-quinone oxidoreductase subunit G (nuoG, b2283, UniProt P33602); also called NADH dehydrogenase I subunit G, NDH-1 subunit G, NUO7

Organism: Escherichia coli K-12 MG1655
EC: 7.1.1.-
Location: Cytoplasm. Cell inner membrane; Peripheral membrane protein
General function: Involved in electron carrier activity
Specific function: NDH-1 shuttles electrons from NADH, via FMN and iron- sulfur (Fe-S) centers, to quinones in the respiratory chain. The immediate electron acceptor for the enzyme in this species is believed to be ubiquinone. Couples the redox reaction to proton translocation (for every two electrons transferred, four hydrogen ions are translocated across the cytoplasmic membrane), and thus conserves the redox energy in a proton gradient

## Reactions
Ubiquinol-8 + Acceptor <=> Ubiquinone-1 + Reduced acceptor
a menaquinone + 4 Hydrogen ion + NADH => a menaquinol + NAD
4 Hydrogen ion + Menaquinone 8 + NADH => Menaquinol 8 + NAD + 3 Hydrogen ion
NADH + Ubiquinone-1 <=> NAD + Ubiquinol-8

## Metabolites
2-Demethylmenaquinol 8; 2-Demethylmenaquinone 8; Hydrogen ion; Hydroquinone; Menaquinol 8; NAD; NADH; Quinone; Ubiquinol-1; Ubiquinol-8; Ubiquinone-1; Ubiquinone-8

## Gene Ontology
Component: cell part; membrane
Function: binding; catalytic activity; cation binding; electron carrier activity; ion binding; iron-sulfur cluster binding; metal cluster binding; metal ion binding; molybdenum ion binding; NADH dehydrogenase (quinone) activity; NADH dehydrogenase (ubiquinone) activity; NADH dehydrogenase activity; oxidoreductase activity; oxidoreductase activity, acting on NADH or NADPH; transition metal ion binding
Process: ATP synthesis coupled electron transport; cellular metabolic process; electron transport chain; generation of precursor metabolites and energy; metabolic process; oxidation reduction; respiratory electron transport chain

## References
PMID 9278503, PMID 16738553, PMID 9298646, PMID 8157582, PMID 16079137, PMID 7690854, PMID 9205837